Organism: Rattus norvegicus (Rat)

Sub-pathway: L-kynurenine from L-tryptophan
Step 1 of 2: Indoleamine 2,3-dioxygenase 2, gene Ido2, UniProt F1LV46, EC 1.13.11.-
  L-tryptophan + O2 = N-formyl-L-kynurenine [RHEA:24536]
  Regulation: Activity is inhibited by D-1MT (1-methyl-D-tryptophan) and MTH-trp (methylthiohydantoin-DL-tryptophan) but not L-1MT (1-methyl-L-tryptophan).
  Function: Catalyzes the first and rate-limiting step in the kynurenine pathway of tryptophan catabolism. Involved in immune regulation.
Step 1 of 2: Tryptophan 2,3-dioxygenase, gene Tdo2, UniProt P21643, EC 1.13.11.11
  L-tryptophan + O2 = N-formyl-L-kynurenine [RHEA:24536]
  Cofactors: heme
  Evidence for the pathway: by sequence model

Pathway: L-tryptophan degradation via kynurenine pathway (amino-acid degradation) in Rattus norvegicus (Rat).
